MNXR202551: reaction in the MetaNetX namespace

Reaction: 4-methyl-cyclohexylamine + NADP(+) + H2O = 4-methylcyclohexanone + H(+) + NH4(+) + NADPH
Mass and charge balanced.
Compounds:
- 4-methyl-cyclohexylamine (MNXM1132288; chebi:195389), C7H16N, charge 1, SMILES CC1CCC([NH3+])CC1
- NADP(+) (MNXM5; chebi:58349), C21H25N7O17P3, charge -3, SMILES NC(=O)C1=CC=C[N+]([C@@H]2O[C@H](COP(=O)([O-])OP(=O)([O-])OC[C@H]3O[C@@H](N4C=NC5=C4N=CN=C5N)[C@H](OP(=O)([O-])[O-])[C@@H]3O)[C@@H](O)[C@H]2O)=C1
- H2O (WATER; mnx:WATER), H2O, charge 0, SMILES [H]O[H]
- 4-methylcyclohexanone (MNXM117993; chebi:195392), C7H12O, charge 0, SMILES CC1CCC(=O)CC1
- H(+) (MNXM1; mnx:PROTON), H, charge 1, SMILES [H+]
- NH4(+) (MNXM729302; chebi:28938), H4N, charge 1, SMILES [H][N+]([H])([H])[H]
- NADPH (MNXM738702; chebi:57783), C21H26N7O17P3, charge -4, SMILES NC(=O)C1=CN([C@@H]2O[C@H](COP(=O)([O-])OP(=O)([O-])OC[C@H]3O[C@@H](N4C=NC5=C4N=CN=C5N)[C@H](OP(=O)([O-])[O-])[C@@H]3O)[C@@H](O)[C@H]2O)C=CC1

The same reaction in each source database:
- Rhea 76919: 4-methyl-cyclohexylamine + NADP(+) + H2O = 4-methylcyclohexanone + NH4(+) + NADPH + H(+)
